olomoucine
Cricetulus griseus, Comparative Toxicogenomics Database, MeSH C090046

Olomoucine results in increased expression of protein:
- RB1, SP1 (PMID 14653808)

Olomoucine results in increased activity of protein:
- DHFR (PMID 14653808)
